A KEGG ortholog group

Name of this ortholog: rifampin ADP-ribosylating transferase
KEGG ortholog K19062
Symbol: arr
